RAP2A: pathway-derived functional interactions
Reactome functional interaction network. Organism: Homo sapiens.

RAP2A is acted on by [catalysis] BCAR1, CRKL, RAPGEF1.